Transferred to 7.6.2.4
EC 3.6.3.47
Class: Hydrolases > Acting on acid anhydrides > Acting on acid anhydrides to catalyse transmembrane movement of substances

Comment:
  Transferred entry: fatty-acyl-CoA-transporting ATPase. Now EC 7.6.2.4, fatty-acyl-CoA-transporting ATPase

History:
  EC 3.6.3.47 created 2000, deleted 2018
